Operon: Iron superoxide dismutase (PW000991)

Organism: Escherichia coli K-12 MG1655
Source: ECMDB

Proteins:
DNA-directed RNA polymerase subunit alpha (rpoA, b3295, P0A7Z4); DNA-directed RNA polymerase subunit beta (rpoB, b3987, P0A8V2); DNA-directed RNA polymerase subunit beta' (rpoC, b3988, P0A8T7); RNA polymerase sigma factor RpoD (rpoD, b3067, P00579); Superoxide dismutase [Fe] (sodB, b1656, P0AGD3)